Klk11 (MGI:MGI:1929977)
GO-CAM causal activity model. Organism: Mus musculus.

Other statements:
- Klk11 (located in extracellular region) [direct assay: PMID 11072088]